biotin---[methylmalonyl-CoA-carboxytransferase] ligase
EC 6.3.4.9
Class: Ligases > Forming carbon-nitrogen bonds > Other carbon-nitrogen ligases
Systematic name: biotin:apo[methylmalonyl-CoA:pyruvate carboxytransferase] ligase (AMP-forming)
Also called: biotin-[methylmalonyl-CoA-carboxyltransferase] synthetase; biotin-methylmalonyl coenzyme A carboxyltransferase synthetase; biotin-transcarboxylase synthetase; methylmalonyl coenzyme A holotranscarboxylase synthetase; biotin---[methylmalonyl-CoA-carboxyltransferase] ligase; biotin:apo[methylmalonyl-CoA:pyruvate carboxyltransferase] ligase (AMP-forming)

## Reaction
  ATP + biotin + apo-[methylmalonyl-CoA:pyruvate carboxytransferase] = AMP + diphosphate + [methylmalonyl-CoA:pyruvate carboxytransferase]

## Reactions in KEGG
  ATP + Biotin <=> Diphosphate + Biotinyl-5'-AMP (R01074)
  Biotinyl-5'-AMP + Apo-[carboxylase] <=> AMP + Holo-[carboxylase] (R05145)
  ATP + Biotin + Apo-[methylmalonyl-CoA:pyruvate carboxytransferase] <=> AMP + Diphosphate + [Methylmalonyl-CoA:pyruvate carboxytransferase] (R04563)

## Substrates
  ATP; biotin; apo-[methylmalonyl-CoA:pyruvate carboxytransferase]

## Products
  AMP; diphosphate; [methylmalonyl-CoA:pyruvate carboxytransferase]

## Pathways
  Biotin metabolism (map00780)
  Metabolic pathways (map01100)

## Orthologs
  biotin---protein ligase (HLCS, K01942): human HLCS; budding yeast BPL1; Arabidopsis HCS2, HCS1

## History
  EC 6.3.4.9 created 1972

## References
  LANE MD et al. THE ENZYMATIC SYNTHESIS OF HOLOTRANSCARBOXYLASE FROM APOTRANSCARBOXYLASE AND (+)-BIOTIN. I. PURIFICATION OF THE APOENZYME AND SYNTHETASE; CHARACTERISTICS OF THE REACTION. J Biol Chem 239:2858-64 (1964) PMID:14216436
